Organism: Homo sapiens
Source: CollecTRI2
Regulator class: transcription cofactor
Content: signed links from curated resources and from text mining of abstracts (ExTRI2); counts in brackets are statements of an increase or a decrease

Activated targets (12):
- BRCA1 (BRCA1 DNA repair associated): ExTRI2; PMID 32232336
- CDH1 (cadherin 1): ExTRI2; PMID 36872368
- CDKN1A (cyclin dependent kinase inhibitor 1A): ExTRI2; PMID 25043306
- CEBPA (CCAAT enhancer binding protein alpha): ExTRI2; PMID 25266703
- CEBPD (CCAAT enhancer binding protein delta): ExTRI2; PMID 25266703
- CREB1 (cAMP responsive element binding protein 1): ExTRI2; PMID 31359606
- L1CAM (L1 cell adhesion molecule): ExTRI2; PMID 33196691
- MLXIPL (MLX interacting protein like): ExTRI2; PMID 29844386
- NFE2L2 (NFE2 like bZIP transcription factor 2): ExTRI2; PMID 29844386
- RBBP8 (RB binding protein 8, endonuclease): ExTRI2; PMID 32232336
- SLTM (SAFB like transcription modulator): ExTRI2 (2 up, 0 down); PMID 32606690
- SORBS2 (sorbin and SH3 domain containing 2): ExTRI2 (2 up, 0 down); PMID 37948999

Repressed targets (4):
- KLF4 (KLF transcription factor 4): ExTRI2; PMID 25204660
- TP53 (tumor protein p53): ExTRI2; PMID 29336484, 25043306, 28607325
- POU5F1 (POU class 5 homeobox 1): ExTRI2; PMID 25204660
- RARA (retinoic acid receptor alpha): ExTRI2; PMID 25204660

Targets with no sign in the literature, given a positive sign by the database's default rules (4):
- AQP2 (aquaporin 2): ExTRI2; PMID 33727367
- ARID5B (AT-rich interaction domain 5B): ExTRI2; PMID 21532585
- TP53BP1 (tumor protein p53 binding protein 1): ExTRI2; PMID 32232336
- VEGFB (vascular endothelial growth factor B): ExTRI2; PMID 32954823

Regulator: PHF2 (PHD finger protein 2)
